Caption: Phenylpropanoid biosynthesis pathway detected in response to salt stress conditions (300 mM NaCl) in barley. This figure represents only one of the KEGG pathway for up-regulated genes in the salt-tolerant and salt-sensitive genotypes. Green color boxes represent the differentially expressed genes (DEGs) in salt-tolerant genotype and yellow color boxes represent the specifically DEGs in salt-sensitive genotype. EC number of the encoded enzyme is shown in each box, e.g., [EC:4.3.1.24]: phenylalanine ammonia-lyase (PAL), [EC:1.14.14.91]: trans-cinnamate 4-monooxygenase (CYP73A), [EC:6.2.1.12] 4-coumarate–CoA ligase (4CL), [EC:2.3.1.133]: shikimate O-hydroxycinnamoyltransferase (HCT), [EC:1.11.1.7]: peroxidase [EC:1.2.1.44]: cinnamoyl-CoA reductase (CCR), [EC:1.1.1.195]: cinnamyl-alcohol dehydrogenase (CAD).
Paper: Physiological and Transcriptome Indicators of Salt Tolerance in Wild and Cultivated Barley. Narges Gharaghanipor, et al. Front Plant Sci. 2022;13:819282. PMC9047362, F4
Pathway figure: Physiological and Transcriptome Indicators of Salt Tolerance in Wild and Cultivated Barley
